EC 2.5.1.124: 6-linalyl-2-O,3-dimethylflaviolin synthase

Other names: 6-(3,7-dimethylocta-1,6-dien-3-yl)-5,7-dihydroxy-2-methoxy-3-methylnaphthalene-1,4-dione synthase
Class: Transferases (EC 2.-.-.-) > Transferring alkyl or aryl groups, other than methyl groups (EC 2.5.-.-) > Transferring alkyl or aryl groups, other than methyl groups (EC 2.5.1.-)
Reaction catalysed:
- 2-O,3-dimethylflaviolin + (2E)-geranyl diphosphate = 6-linalyl-2-O,3-dimethylflaviolin + diphosphate
Rhea reactions: 2-O,3-dimethylflaviolin + (2E)-geranyl diphosphate = 6-linalyl-2-O,3-dimethylflaviolin + diphosphate (RHEA:41007)
Comments:
- The enzyme is involved in biosynthesis of the polyketide-isoprenoid furaquinocin D in the bacterium Streptomyces sp. KO-3988.
- It catalyzes the transfer of a geranyl group to 2-O,3-dimethylflaviolin to yield 6-linalyl-2-O,3-dimethylflaviolin and 7-O-geranyl-2-O,3-dimethylflaviolin (cf. EC 2.5.1.125) in a 10:1 ratio.

Swiss-Prot proteins (1 in 1 organisms):
- Streptomyces sp. (strain KO-3988): fur7 (Q2L6E3)
